zatebradine
Type: synthetic organic

Targets:
HCN1 [HCN1] (channel blocker, antagonist; pIC50 5.7; human; PMID 16387796)
HCN2 [HCN2] (channel blocker, antagonist; pIC50 5.7; human; PMID 16387796)
HCN3 [HCN3] (channel blocker, antagonist; pIC50 5.7; human; PMID 16387796)
HCN4 [HCN4] (channel blocker, antagonist; pIC50 5.7; human; PMID 16387796)